Organism: Escherichia coli (strain 55989 / EAEC)

Sub-pathway: chorismate from D-erythrose 4-phosphate and phosphoenolpyruvate
Step 2 of 7: 3-dehydroquinate synthase, gene aroB (EC55989_3794), UniProt B7L4R5, EC 4.2.3.4
  7-phospho-2-dehydro-3-deoxy-D-arabino-heptonate = 3-dehydroquinate + phosphate [RHEA:21968]
  Cofactors: Co(2+), Zn(2+), NAD(+)
  Location: Cytoplasm
  Evidence for the pathway: by sequence model
Step 3 of 7: 3-dehydroquinate dehydratase, gene aroD (EC55989_1860), UniProt B7L5P5, EC 4.2.1.10
  3-dehydroquinate = 3-dehydroshikimate + H2O [RHEA:21096]
  Function: Involved in the third step of the chorismate pathway, which leads to the biosynthesis of aromatic amino acids. Catalyzes the cis-dehydration of 3-dehydroquinate (DHQ) and introduces the first double bond of the aromatic ring to yield 3-dehydroshikimate.
  Evidence for the pathway: by sequence model
Step 4 of 7: Shikimate dehydrogenase (NADP(+)), gene aroE (EC55989_3698), UniProt B7LHX9, EC 1.1.1.25
  shikimate + NADP(+) = 3-dehydroshikimate + NADPH + H(+) [RHEA:17737]
  Function: Involved in the biosynthesis of the chorismate, which leads to the biosynthesis of aromatic amino acids. Catalyzes the reversible NADPH linked reduction of 3-dehydroshikimate (DHSA) to yield shikimate (SA).
  Evidence for the pathway: by sequence model
Step 4 of 7: Quinate/shikimate dehydrogenase, gene ydiB (EC55989_1859), UniProt B7L5P4, EC 1.1.1.282
  L-quinate + NAD(+) = 3-dehydroquinate + NADH + H(+) [RHEA:22364]
  L-quinate + NADP(+) = 3-dehydroquinate + NADPH + H(+) [RHEA:18425]
  shikimate + NADP(+) = 3-dehydroshikimate + NADPH + H(+) [RHEA:17737]
  shikimate + NAD(+) = 3-dehydroshikimate + NADH + H(+) [RHEA:17741]
  Function: The actual biological function of YdiB remains unclear, nor is it known whether 3-dehydroshikimate or quinate represents the natural substrate. Catalyzes the reversible NAD-dependent reduction of both 3-dehydroshikimate (DHSA) and 3-dehydroquinate to yield shikimate (SA) and quinate, respectively. It can use both NAD or NADP for catalysis, however it has higher catalytic efficiency with NAD.
  Evidence for the pathway: by sequence model
Step 5 of 7: Shikimate kinase 2, gene aroL (EC55989_0397), UniProt B7L543, EC 2.7.1.71
  shikimate + ATP = 3-phosphoshikimate + ADP + H(+) [RHEA:13121]
  Cofactors: Mg(2+)
  Location: Cytoplasm
  Evidence for the pathway: by sequence model
Step 6 of 7: 3-phosphoshikimate 1-carboxyvinyltransferase, gene aroA (EC55989_0953), UniProt B7LDA0, EC 2.5.1.19
  3-phosphoshikimate + phosphoenolpyruvate => 5-O-(1-carboxyvinyl)-3-phosphoshikimate + phosphate [RHEA:21256]
  Location: Cytoplasm
  Function: Catalyzes the transfer of the enolpyruvyl moiety of phosphoenolpyruvate (PEP) to the 5-hydroxyl of shikimate-3-phosphate (S3P) to produce enolpyruvyl shikimate-3-phosphate and inorganic phosphate.
  Evidence for the pathway: by sequence model
Step 7 of 7: Chorismate synthase, gene aroC (EC55989_2573), UniProt B7LBI3, EC 4.2.3.5
  5-O-(1-carboxyvinyl)-3-phosphoshikimate = chorismate + phosphate [RHEA:21020]
  Cofactors: FMNH2
  Evidence for the pathway: by sequence model

Pathway: chorismate biosynthesis (metabolic intermediate biosynthesis) in Escherichia coli (strain 55989 / EAEC).
